MNXR108088: Pseudouridine kinase

Reaction: pseudouridine (MNXM1094063) + ATP (MNXM3) = H(+) (MNXM1) + psi-UMP (MNXM2276) + ADP (MNXM40333)
Mass and charge balanced.
Compounds:
- pseudouridine (MNXM1094063; chebi:17802), C9H12N2O6, charge 0, SMILES O=C1NC=C([C@@H]2O[C@H](CO)[C@@H](O)[C@H]2O)C(=O)N1
- ATP (MNXM3; chebi:30616), C10H12N5O13P3, charge -4, SMILES NC1=NC=NC2=C1N=CN2[C@@H]1O[C@H](COP(=O)([O-])OP(=O)([O-])OP(=O)([O-])[O-])[C@@H](O)[C@H]1O
- H(+) (MNXM1; mnx:PROTON), H, charge 1, SMILES [H+]
- psi-UMP (MNXM2276; chebi:58380), C9H11N2O9P, charge -2, SMILES O=C1NC=C([C@@H]2O[C@H](COP(=O)([O-])[O-])[C@@H](O)[C@H]2O)C(=O)N1
- ADP (MNXM40333; chebi:456216), C10H12N5O10P2, charge -3, SMILES NC1=NC=NC2=C1N=CN2[C@@H]1O[C@H](COP(=O)([O-])OP(=O)([O-])[O-])[C@@H](O)[C@H]1O
EC numbers: 2.7.1.83 (pseudouridine kinase)

The same reaction in each source database:
- BiGG PSURIK (Pseudouridine kinase): ADP C10H12N5O10P2 + H+ + Pseudouridine 5  phosphate C9H11N2O9P = ATP C10H12N5O13P3 + Pseudouridine
- KEGG R03315 (ATP:pseudouridine 5'-phosphotransferase): ATP + Pseudouridine <=> ADP + Pseudouridine 5'-phosphate
- MetaCyc PSEUDOURIDINE-KINASE-RXN: pseudouridine + ATP => H+ + pseudouridine 5'-phosphate + ADP
- Rhea 22448: pseudouridine + ATP = psi-UMP + ADP + H(+)
- ModelSEED rxn02375 (ATP:pseudouridine 5'-phosphotransferase; R03315; pseudouridine kinase; pseudouridine kinase (phosphorylating)): ATP + Pseudouridine = ADP + H+ + Pseudouridine 5'-phosphate
